# FOSB
Type: protein
Organism: Homo sapiens
Identifier: P53539
Protein name: Protein FosB

Curated causal relations that act on it:
(-)-anisomycin (chemical) up-regulates FOSB by chemical activation.
  Evidence (Other; Homo sapiens; CellSignaling)

CSNK2A1 (Casein kinase II subunit alpha) up-regulates FOSB by phosphorylation at Ser27 (SAESQYLsSVDSFGS).
  Evidence (PMID 17241283; Homo sapiens): Our findings indicate that ck2 activation increases deltafosb's transactivation potential, while ck2 inhibition decreases it. Further, we show that preventing ser27 phosphorylation by mutating the site to ala results in a significant decrease in deltafosb transactivation

N (Nucleoprotein, Severe acute respiratory syndrome-related coronavirus) increases the expression of FOSB by transcriptional regulation.
  Evidence (PMID 14623261; in vitro): The transcription factors c-Fos, FosB, CREB-1, and ATF2 were all activated by the addition of SARS-CoV N protein to the sample well